phosphatidylethanolamine
Gobiocypris rarus, Comparative Toxicogenomics Database, MeSH C483858

Effects on cell and tissue processes:
- [bisphenol A affects lipid metabolic process] which results in increased abundance of phosphatidylethanolamine, in Testis (PMID 37742580)
